SR9243
Homo sapiens, Comparative Toxicogenomics Database, MeSH C000602007

SR9243 results in decreased expression of protein:
- POU5F1 (PMID 31932555)
